Cartoon of the Aer receptor and aerotaxis pathway in E
Minimal requirements for oxygen sensing by the aerotaxis receptor Aer. Kylie J. Watts, et al. Mol Microbiol. ;59(4):1317-1326. PMC1435361, F1

Cartoon of the Aer receptor and aerotaxis pathway in E. coli. The redox state of FAD bound to the dimeric Aer protein regulates autophosphorylation of the histidine kinase CheA. Phospho-CheA trans-phosphorylates the response regulator CheY, which in turn binds to the flagella motor, changing the direction of rotation from counterclockwise to clockwise. This results in a brief tumbling response. IM, inner membrane; OM, outer membrane; A, CheA protein; W, CheW docking protein; Y, CheY protein; Z, CheZ phosphatase; P, phosphate; CW, clockwise; CCW, counterclockwise; AS, amphipathic sequence.
